Automatic matches of the figure's words to Homo sapiens gene names (unchecked): TH, CD4, GC, IL1B

Caption: Gc can interact with various immune cells to elicit innate inflammatory responses and suppress Th1/Th2-mediated specific immune responses. (A) Phagocytosis by macrophages results in activation of NLRP3 inflammasomes, the production of IL-1 and activation of PMNs, and activation of cathepsin B, which leads to pyronecrosis of APC []. (B) Interactions with DCs lead to up-regulation of PDL-1 and PDL-2, which induce apoptosis of cells bearing PD1. This up-regulation also causes release of IL-10 [], which has immunoregulatory properties and stimulates type 1 regulatory T cells (Tr1). (C) Interaction with CD4+ T helper cells (or B cells) induces secretion of IL-10, TGF-β, and IL-6 [, ]. IL-10 and TGF- suppress the activation of Th1 and Th2 cells both directly, and through the activation of Tr1 cells. TGF-β and IL-6 drive the development of Th17 cells which secrete IL-17 and IL-22, leading to the recruitment or induction of innate defenses such as PMNs and anti-microbial peptides. Gc is able to resist destruction by PMNs and anti-microbial peptides while concomitantly suppressing the development of adaptive immune responses such as Gc-specific antibodies that could enhance phagocytosis and intracellular killing by phagocytes and bacteriolysis through the classical complement pathway []. Not shown is the expansion of IgD(+),CD27(+) B cells in response to gonococcal infection, which may contribute to a localized non-specific antibody response without immunologic memory in response to N. gonorrhoeae [], or Opa-mediated B cell suppression[] or killing [], which are discussed in the text.
Paper: Vaccines against Gonorrhea: Current status and Future Challenges. Ann E. Jerse, et al. Vaccine. ;32(14):1579-1587. PMC4682887, F1
Pathway figure: Vaccines against Gonorrhea: Current status and Future Challenges
